# CREBRF (CREB3 regulatory factor)

Organism: Homo sapiens
Source: CollecTRI2
Regulator class: DNA-binding transcription factor
Content: signed links from curated resources and from text mining of abstracts (ExTRI2); counts in brackets are statements of an increase or a decrease

Activated targets (9):
- CD209 (CD209 molecule): ExTRI2; PMID 32914120
- IGFBP1 (insulin like growth factor binding protein 1): ExTRI2; PMID 27053244
- IL10 (interleukin 10): ExTRI2; PMID 32914120
- IL1B (interleukin 1 beta): ExTRI2; PMID 32914120
- IL1RN (interleukin 1 receptor antagonist): ExTRI2; PMID 32914120
- MRC1 (mannose receptor C-type 1): ExTRI2; PMID 32914120
- MSTN (myostatin): ExTRI2; PMID 35218947
- PGR (progesterone receptor): ExTRI2; PMID 27053244
- PRL (prolactin): ExTRI2; PMID 23071095, 4566850

Repressed targets (8):
- CREB3 (cAMP responsive element binding protein 3): ExTRI2 (0 up, 4 down); PMID 23071095, 23400243, 27278737, 18391022
- HBG1 (hemoglobin subunit gamma 1): ExTRI2 (1 up, 2 down); PMID 32917636, 36698803
- IL23A (interleukin 23 subunit alpha): ExTRI2; PMID 17052694
- NR3C1 (nuclear receptor subfamily 3 group C member 1): ExTRI2 (0 up, 2 down); PMID 32901804, 23071095
- HERPUD1 (homocysteine inducible ER protein with ubiquitin like domain 1): ExTRI2, GOA, SIGNOR (3 up, 1 down); PMID 16940180, 18391022
- COMP (cartilage oligomeric matrix protein): ExTRI2, TRRUST (0 up, 2 down); PMID 15337766, 17485346
- EDEM1 (ER degradation enhancing alpha-mannosidase like protein 1): ExTRI2; PMID 18391022
- DDIT3 (DNA damage inducible transcript 3): ExTRI2; PMID 18391022

Targets with no sign in the literature, given a positive sign by the database's default rules (5):
- CDK2 (cyclin dependent kinase 2): ExTRI2; PMID 29729692
- CCNB1 (cyclin B1): ExTRI2; PMID 27053244
- CCND1 (cyclin D1): ExTRI2; PMID 29729692
- CCNA2 (cyclin A2): ExTRI2; PMID 27053244, 29729692
- SERPINE1 (serpin family E member 1): ExTRI2; PMID 10553482, 36923723
